# Hymexazol O-glucoside
KEGG compound C11102
Also called: HOG

## Properties
- Formula: C10H15NO7
- Exact mass: 261.0849
- Mol weight: 261.23

## Cross-references
- PubChem: 13284
- ChEBI: 5828
